L-asparagine biosynthesis in Levilactobacillus brevis (strain ATCC 367 / BCRC 12310 / CIP 105137 / JCM 1170 / LMG 11437 / NCIMB 947 / NCTC 947) (Lactobacillus brevis)

Class: Amino-acid biosynthesis

Sub-pathway: L-asparagine from L-aspartate (ammonia route)
Step 1 of 1: Aspartate--ammonia ligase, gene asnA (LVIS_1649), UniProt Q03PZ8, EC 6.3.1.1
  L-aspartate + NH4(+) + ATP = L-asparagine + AMP + diphosphate + H(+) [RHEA:11372]
  Location: Cytoplasm
  Evidence for the pathway: by sequence model
